Pathway figure: Virulence factors of Fusobacterium nucleatum
Paper: Intratumoral Fusobacterium nucleatum in Pancreatic Cancer: Current and Future Perspectives. Domenica Lucia D’Antonio, et al. Pathogens. 2025 Jan;14(1). PMC11768203, F2
Possible Homo sapiens genes, matched automatically to the figure's text: TNF, CXCL1, MYD88, BIRC3, TIGIT, CDH1, TLR4

Caption: Virulence factors of Fusobacterium nucleatum. Fn has three main virulence factors: FadA, LPS, and Fap2. FadA binds E-cadherin, resulting in Wnt/β-catenin signaling that stimulates the transcription of cyclin D and c-Myc, resulting in the development and progression of pancreatic tumors. Fap2 interacts with the TIGIT receptor on NK and T-cells, inhibiting their ability to attack tumor cells. Fap2 also binds to the Gal-GalNac polysaccharide expressed by tumor cells, which localized the Fn to tumor cells. Fn induces the production of proinflammatory cytokines by tumor cells and immune cells, creating a proinflammatory microenvironment. Fn binding of LPS to TRL-4/nuclear factor-kappa B (NF-κB) pathway promotes chemoresistance. It activates the MYD88 innate immune signaling pathway, causing the loss of microRNAs miR-18a and miR-4802, up-regulating autophagy elements, and inhibiting cancer cell apoptosis by up-regulating baculoviral inhibitor of apoptosis protein repeat 3 (BIRC3). Created with BioRender.com. LPS, lipopolysaccharide; Fap2, fusobacterium autotransporter protein 2; TIGIT, T-cell immunoreceptor with Ig and ITIM domains; Ga-GalNac, D-galactose-β (1-3)-N-acetyl-D-galactosamine; TRL-4, toll-like receptor 4
